A KEGG ortholog group

## Reactions catalysed
- UDP-N-acetyl-D-glucosamine + G13027 <=> UDP + G13026 (R07619)

## Pathways
- Mannose type O-glycan biosynthesis (map00515)
- Metabolic pathways (map01100)

## Diseases
- Muscular dystrophy-dystroglycanopathy type A (H00120)
- Retinitis pigmentosa (H00527)
- Limb-girdle muscular dystrophy (H00593)
- Muscular dystrophy-dystroglycanopathy type C (H01959)
- Muscular dystrophy-dystroglycanopathy type B (H01960)
- Muscular dystrophy-dystroglycanopathy (H02307)

## Functional classification
- KEGG Orthology (KO) > Brite Hierarchies > Protein families: metabolism > Glycosyltransferases
- Glycosyltransferases > Glycan extension > O-Glycan
- Glycosyltransferase reactions [br08203.html] > N-Acetylglucosaminyltransferase reactions

Name of this ortholog: beta-1,2-N-acetylglucosaminyltransferase
KEGG ortholog K09666
Symbol: POMGNT1
EC: 2.4.1.-

## Genes in model organisms
- Homo sapiens (human): POMGNT1
- Mus musculus (house mouse): Pomgnt1
- Rattus norvegicus (rat): Pomgnt1
- Danio rerio (zebrafish): pomgnt1

## Cross-references
- CAZy: GT13

## References
- Yoshida A et al. Muscular dystrophy and neuronal migration disorder caused by mutations in a glycosyltransferase, POMGnT1. Dev Cell 1:717-24 (2001) doi:10.1016/s1534-5807(01)00070-3
